CMP-3-deoxy-D-manno-octulosonate biosynthesis in Pseudomonas aeruginosa (strain ATCC 15692 / DSM 22644 / CIP 104116 / JCM 14847 / LMG 12228 / 1C / PRS 101 / PAO1)

Class: Nucleotide-sugar biosynthesis

Sub-pathway: CMP-3-deoxy-D-manno-octulosonate from 3-deoxy-D-manno-octulosonate and CTP
Step 1 of 1: 3-deoxy-manno-octulosonate cytidylyltransferase, gene kdsB (PA2979), UniProt Q9HZM5, EC 2.7.7.38
  3-deoxy-alpha-D-manno-oct-2-ulosonate + CTP = CMP-3-deoxy-beta-D-manno-octulosonate + diphosphate [RHEA:23448]
  Location: Cytoplasm
  Function: Activates KDO (a required 8-carbon sugar) for incorporation into bacterial lipopolysaccharide in Gram-negative bacteria.
  Evidence for the pathway: by sequence model
